Gene expression by dFOXO ( Insulin receptor signaling (D. melanogaster) )

Organism: Homo sapiens
Source: INOH (Pathway Commons 12) MI0034179

PMID: 15005655, 18682271

Steps in order:

(1) Binding
dFOXO target gene [chromatin] + dFOXO [nucleus] => dFOXO:dFOXO target gene [nucleus]
Where:
  dFOXO target gene = complex of coding region (IMR_0003029) (DNA), TF_binding_site (IGS_0000056) (DNA)
  dFOXO:dFOXO target gene = complex of dFOXO, dFOXO target gene
PMID: 15005655, 18682271
Leads to: step 2

(2) Transcription
Template: coding region (IMR_0003029) (DNA) [chromatin]
Product: mRNA (IGS_0000040) [nucleus]
PMID: 18682271

Participating genes (3): IGS_0000040, IGS_0000056, IMR_0003029
Drosophila melanogaster genes: foxo